Reaction: a DNA containing a mismatch + H2O = Thymine + DNA-containing-a-Apyrimidinic-Sites
Not balanced or not checked.
Compounds:
- a DNA containing a mismatch (MNXM11424; metacycM:DNA-with-mismatch)
- H2O (WATER; mnx:WATER), H2O, charge 0, SMILES [H]O[H]
- Thymine (MNXM1369303; seedM:cpd00151), C5H6N2O2, charge 0, SMILES CC1C=NC(=O)NC1=O
- DNA-containing-a-Apyrimidinic-Sites (MNXM728959; seedM:cpd26906), C5H8O10P2*2, charge -2, SMILES [*]OP(=O)([O-])OC[C@H]1O[C@@H](O)C[C@@H]1OP(=O)([O-])O[*]

The same reaction in each source database:
- ModelSEED: H2O + DNA-with-mismatch = Thymine + DNA-containing-a-Apyrimidinic-Sites

Names: thymine-DNA glycosylase
EC numbers: 3.2.2.29 (thymine-DNA glycosylase)
Source identifiers: ModelSEED rxn45852
MetaNetX MNXR186543
